Organism: Homo sapiens
Source: DisGeNet, disease

Members (7):
- ANKS6, BRD4, GANAB, MYC, PKD1, PKD2, PPARG

Category: Polycystic kidney disease, type 2